ModelSEED biochemistry: EC 2.1.5

1 reactions.

rxn42658 | unnamed reaction | (+)-sesamin + THF-GLU-N <=> (+)-demethylpiperitol | EC 2.1.5.1; MetaCyc RXN-18465; not balanced as written (MI:C:-20/H:-21/N:-7/O:-5/R:-1|CI:1)